vanillylamine
Mus musculus, Comparative Toxicogenomics Database, MeSH C003754

Effects on cell and tissue processes:
- [bisphenol F affects amine metabolic process] which results in increased abundance of vanillylamine, in Liver (PMID 38685157)
